Ligand: compound 9 [Kumar et al., 2019]
Type: synthetic organic

Targets:
1. COX-1 (inhibitor, inhibition; pIC50 4.4; sheep; PMID 31445233)
2. COX-2 [PTGS2] (inhibitor, inhibition, selective; pIC50 6.4; human; PMID 31445233)